Lignin
Mus musculus, Comparative Toxicogenomics Database, MeSH D008031

Interactions in context:
- Lignin analog inhibits the reaction [Dietary Fats results in increased expression of CCL2 mRNA] (PMID 32035863)
- Lignin analog inhibits the reaction [Dietary Fats results in increased expression of TGFB1 mRNA] (PMID 32035863)
- Lignin analog inhibits the reaction [Dietary Fats results in increased expression of TNF mRNA] (PMID 32035863)

Effects on cell and tissue processes:
- Lignin analog promotes the reaction [[Dietary Fats results in increased peptidyl-threonine phosphorylation] which results in increased AMP-activated protein kinase activity], in Kidney (PMID 32035863)
- Lignin analog promotes the reaction [Dietary Fats results in increased peptidyl-threonine phosphorylation], in Kidney (PMID 32035863)
- Lignin analog inhibits the reaction [Dietary Fats results in increased positive regulation of macrophage chemotaxis], in Kidney (PMID 32035863)
- Lignin analog promotes the reaction [Dietary Fats results in increased urea metabolic process], in Blood (PMID 32035863)
- Lignin analog promotes the reaction [[Dietary Fats results in increased urea metabolic process] which results in decreased abundance of Urea], in Blood (PMID 32035863)
